Regulon: afsR regulon
Organism: Streptomyces coelicolor A3(2)
Source: Abasy Atlas
Regulator gene: SCO4426

Activated targets (3):
- SCO4425, sigma-like protein: strong evidence
- redD (SCO5877), transcriptional regulator RedD: weak evidence
- actII-4 (SCO5085), actinorhodin cluster activator protein: weak evidence

Repressed targets (2):
- SCO4142, phosphate-binding protein precursor: strong evidence
- SCO4229, sensor kinase: strong evidence

Targets with no stated sign (2):
- afsR (SCO4426), regulatory protein: weak evidence
- SCO4230, response regulator: strong evidence
